An enzyme

Name of this enzyme: Transferred to 1.14.15.24
EC 1.14.13.129
Class: Oxidoreductases > Acting on paired donors, with incorporation or reduction of molecular oxygen > With NADH or NADPH as one donor, and incorporation of one atom of oxygen into the other donor

## Comment
  Transferred entry: beta-carotene 3-hydroxylase. Now EC 1.14.15.24, beta-carotene 3-hydroxylase.

## History
  EC 1.14.13.129 created 2011, deleted 2017
